tRNA modification GTPase MnmE (gene MNME, UniProt Q2GI42, HMDBP13549)

Organism: Ehrlichia chaffeensis str. Arkansas
EC: 3.6.-.-
Specific function: Exhibits a very high intrinsic GTPase hydrolysis rate. Involved in the addition of a carboxymethylaminomethyl (cmnm) group at the wobble position (U34) of certain tRNAs, forming tRNA-cmnm(5)s(2)U34.
Domains: MMR_HSR1 (PF01926), TrmE_N (PF10396), MnmE_helical (PF12631)

Associated metabolites:
Formyltetrahydrofolate

Gene Ontology:
Biological process: tRNA modification
Cellular component: cytoplasm
Molecular function: metal ion binding; GTPase activity; GTP binding

References:
PMID 16482227